p53 deacetylation by SIRT6 (Human)
Organism: Homo sapiens
Type: Gene Ontology causal activity model

Activities in causal order:
1. NAD-dependent protein lysine deacetylase activity, enabled by SIRT6 [direct assay: PMID 29474172]
   input: TP53 [PMID 29474172]
   part of: protein destabilization [PMID 29474172]
   directly negatively regulates (-) step 2 (TP53 DNA-binding transcription factor activity) [direct assay: PMID 29474172]
2. DNA-binding transcription factor activity, enabled by TP53 [direct assay: PMID 18549481]
   occurs in: chromatin [PMID 24289924]
   part of: positive regulation of cellular senescence [PMID 29474172]

Gene products: SIRT6, TP53